RHEA:56464: 1-O-(1Z-octadecenoyl)-2-(9Z-octadecenoyl)-sn-glycero-3-phospho-N-hexadecanoyl-ethanolamine + H2O = 1-O-(1Z-octadecenoyl)-2-(9Z-octadecenoyl)-sn-glycero-3-phosphate + N-hexadecanoylethanolamine + H(+)

Participants:
- 1-O-(1Z-octadecenoyl)-2-(9Z-octadecenoyl)-sn-glycero-3-phospho-N-hexadecanoyl-ethanolamine [N-hexadecanoyl-1-[(1Z)-octadecenoyl]-2-oleoyl-sn-glycero-3-phosphoethanolamine(1−)]: CHEBI:138663; formula C57H109NO8P, charge -1; SMILES CCCCCCCC/C=C\CCCCCCCC(=O)O[C@H](CO/C=C\CCCCCCCCCCCCCCCC)COP(=O)([O-])OCCNC(=O)CCCCCCCCCCCCCCC
- H2O [water]: CHEBI:15377; formula H2O, charge 0; SMILES O
- 1-O-(1Z-octadecenoyl)-2-(9Z-octadecenoyl)-sn-glycero-3-phosphate [1-[(1Z)-octadecenyl]-2-oleoyl-sn-glycero-3-phosphate(2−)]: CHEBI:140452; formula C39H73O7P, charge -2; SMILES CCCCCCCC/C=C\CCCCCCCC(=O)O[C@H](CO/C=C\CCCCCCCCCCCCCCCC)COP(=O)([O-])[O-]
- N-hexadecanoylethanolamine [palmitoyl ethanolamide]: CHEBI:71464; formula C18H37NO2, charge 0; SMILES CCCCCCCCCCCCCCCC(=O)NCCO
- H(+) [hydron]: CHEBI:15378; formula H, charge 1; SMILES [H+]
Reaction SMILES (left to right): CCCCCCCC/C=C\CCCCCCCC(=O)O[C@H](CO/C=C\CCCCCCCCCCCCCCCC)COP(=O)([O-])OCCNC(=O)CCCCCCCCCCCCCCC.[H]O[H]>>CCCCCCCC/C=C\CCCCCCCC(=O)O[C@H](CO/C=C\CCCCCCCCCCCCCCCC)COP(=O)([O-])[O-].CCCCCCCCCCCCCCCC(=O)NCCO.[H+]
Status: approved, chemically balanced.
Specific form of: N-acyl-1-O-(1Z-alkenyl)-2-acyl-sn-glycero-3-phosphoethanolamine + H2O = 1-O-(1Z-alkenyl)-2-acyl-sn-glycero-3-phosphate + an N-acylethanolamine + H(+) (RHEA:78347)

Enzymes curated in Swiss-Prot (5 proteins, 5 organisms):
- Mus musculus (Mouse): Napepld, N-acyl-phosphatidylethanolamine-hydrolyzing phospholipase D (Q8BH82; physiological direction left-to-right; experimental; PMID:21801852)
- Bos taurus (Bovine): NAPEPLD, N-acyl-phosphatidylethanolamine-hydrolyzing phospholipase D (Q58CN9; physiological direction left-to-right; by similarity)
- Homo sapiens (Human): NAPEPLD, N-acyl-phosphatidylethanolamine-hydrolyzing phospholipase D (Q6IQ20; physiological direction left-to-right; by similarity)
- Pongo abelii (Sumatran orangutan) (Pongo pygmaeus abelii): NAPEPLD, N-acyl-phosphatidylethanolamine-hydrolyzing phospholipase D (Q5RCU3; physiological direction left-to-right; by similarity)
- Rattus norvegicus (Rat): Napepld, N-acyl-phosphatidylethanolamine-hydrolyzing phospholipase D (Q769K2; physiological direction left-to-right; by similarity)

Literature: PMID:21801852
